Organism: Bacillus thuringiensis subsp. konkukian (strain 97-27)

Member: tRNA (guanine-N(7)-)-methyltransferase, gene trmB (BT9727_4431), UniProt Q6HCI1, EC 2.1.1.33
  guanosine(46) in tRNA + S-adenosyl-L-methionine = N(7)-methylguanosine(46) in tRNA + S-adenosyl-L-homocysteine [RHEA:42708]
  Evidence for the pathway: by sequence model

Pathway: N(7)-methylguanine-tRNA biosynthesis (trna modification) in Bacillus thuringiensis subsp. konkukian (strain 97-27).
